MMO1 (SGD:S000001527)
Organism: Saccharomyces cerevisiae S288C
Type: Gene Ontology causal activity model

Annotated activities:
- MMO1 has no recorded biological process [no data found: GO_REF:0000015]
- MMO1 has no recorded molecular function [no data found: GO_REF:0000015]
Other statements:
- MMO1 (located in mitochondrion) [high throughput direct assay: PMID 26928762]